# probable bacteriophage integrase (PA0728)

Organism: Pseudomonas aeruginosa PAO1
Location: Cytoplasmic
General function: DNA recombination, DNA integration
Specific function: DNA binding

## Gene Ontology
Function: DNA binding
Process: DNA recombination; DNA integration